Relations of Homo sapiens USP44 in Comparative Toxicogenomics Database, through Pathway Commons
This database curates links between chemicals and genes. Its gene-to-gene pairs are inferred by rule, often only because both genes are linked to the same chemical, so the cited papers may not show a direct effect.

USP44 has its expression controlled by NOG [PMID 27188386].
USP44 is affected by 2,3,7,8-tetrachlorodibenzodioxine [PMID 21632981]; Arsenic [PMID 21291286]; CGP 52608 [PMID 28238834]; N(alpha)-methyl-L-tryptophan [PMID 31054353]; all-trans-retinoic acid [PMID 21934132]; benzo[a]pyrene [PMID 27901495]; benzo[a]pyrene diol epoxide I [PMID 20382639]; bis(2-ethylhexyl) phthalate [PMID 31163220]; bisphenol A [PMID 29275510, 31601247]; carbamazepine [PMID 25979313]; cisplatin [PMID 27594783]; dorsomorphin [PMID 27188386]; hydroquinone O-beta-D-glucopyranoside [PMID 17103032]; kojic acid [PMID 16595896]; phenylmercury acetate [PMID 26272509, 27188386]; propanal [PMID 26079696]; silicon dioxide [PMID 25895662]; trichostatin A [PMID 24935251, 26272509, 27188386]; valproic acid [PMID 24935251, 25979313, 28001369]; zinc sulfate [PMID 16330358].
USP44 is in a complex with RORA.